microRNA: hsa-miR-6758-3p
Species: Homo sapiens
Database: miRTarBase
Content: experimentally tested microRNA to target interactions; genes are those of the organism named

Weak evidence from HITS-CLIP, PMID 19536157 (16):
ANKMY1, CAMKV, CLTC, CYP4F11, GBP4, GCK, GPBP1, HLTF, LMTK2, POU6F1, RRP36, SAMD7, STARD8, TBX18, TTLL12, ZNF780A

Weak evidence from HITS-CLIP, PMID 23313552 (6):
ATXN7L3B, ENTREP3, SLC39A1, TBL1XR1, TM4SF1, ZNF208

Weak evidence from HITS-CLIP, PMID 23824327 (39):
SPAST PRR3 DCX SLC16A10 CACNG8 PAK4 TYW3 SYNGAP1 MEI1 PTCHD3 NUDT3 ODF4 ACSM2A DPH3 MAP3K9 ADCYAP1R1 B3GALT5 PAK3 HSD3B1 FZD2 ATP9A DDX53 HRK STEAP4 PARD3B
NLGN4X UBE2QL1 PRR13 C1orf220 RAB11FIP1 MIEF1 SERTAD4 RDX GABRA1 GPR78 CACNG2 ODR4 TNFRSF13C NNT

Weak evidence from HITS-CLIP, PMID 24906430 (1):
- ABLIM1 (actin binding LIM protein 1)

Weak evidence from HITS-CLIP, PMID 27418678 (5):
- ACSM2B (acyl-CoA synthetase medium chain family member 2B)
- APOL6 (apolipoprotein L6)
- NFATC2IP (nuclear factor of activated T cells 2 interacting protein)
- SMIM7 (small integral membrane protein 7)
- TMEM120B (transmembrane protein 120B)

Weak evidence from PAR-CLIP, PMID 20371350 (4):
FOXC1, FOXK1, LETMD1, RRS1

Weak evidence from PAR-CLIP, PMID 21572407 (5):
- RPF2 (ribosome production factor 2 homolog)
- RRAGC (Ras related GTP binding C)
- TGFBR2 (transforming growth factor beta receptor 2)
- TMEM167A (transmembrane protein 167A)
- CTBP1 (C-terminal binding protein 1)

Weak evidence from PAR-CLIP, PMID 22012620 (6):
- CD300E (CD300e molecule)
- MTA3 (metastasis associated 1 family member 3)
- SHLD1 (shieldin complex subunit 1)
- SOD2 (superoxide dismutase 2)
- TAFA3 (TAFA chemokine like family member 3)
- TPD52L3 (TPD52 like 3)

Weak evidence from PAR-CLIP, PMID 22291592 (2):
- NSUN3 (NOP2/Sun RNA methyltransferase 3)
- KIAA1614 (KIAA1614)

Weak evidence from PAR-CLIP, PMID 23446348 (10):
- ZBTB6 (zinc finger and BTB domain containing 6)
- YWHAB (tyrosine 3-monooxygenase/tryptophan 5-monooxygenase activation protein beta)
- RHOQ (ras homolog family member Q)
- PPP3R1 (protein phosphatase 3 regulatory subunit B, alpha)
- METAP2 (methionyl aminopeptidase 2)
- DNAJA1 (DnaJ heat shock protein family (Hsp40) member A1)
- FEM1B (fem-1 homolog B)
- KRT222 (keratin 222)
- PPM1A (protein phosphatase, Mg2+/Mn2+ dependent 1A)
- H2AC12 (H2A clustered histone 12)

Weak evidence from PAR-CLIP, PMID 23592263 (4):
- CMKLR1 (chemerin chemokine-like receptor 1)
- MKNK2 (MAPK interacting serine/threonine kinase 2)
- PEG10 (paternally expressed 10)
- SETD5 (SET domain containing 5)

Weak evidence from PAR-CLIP, PMID 24398324 (1):
- RBM12B (RNA binding motif protein 12B)

Weak evidence from PAR-CLIP, PMID 26701625 (5):
IARS1, ZNF740, TPM3, RSPO1, MDM2

Weak evidence from PAR-CLIP, PMID 27292025 (4):
- MDM4 (MDM4 regulator of p53)
- SUGT1 (SGT1 assembly cochaperone of MIS12 kinetochore complex)
- MAP7 (microtubule associated protein 7)
- IBA57 (iron-sulfur cluster assembly factor IBA57)
